CRIP2
Type: protein
Organism: Homo sapiens
Identifier: P52943
Protein name: Cysteine-rich protein 2

Curated causal relations that act on it:
1. PRKG1 (cGMP-dependent protein kinase 1) acts, with unknown effect, on CRIP2 by phosphorylation at Ser104 (RAEERKAsGPPKGPS).
  Evidence (PMID 10681529; Chlorocebus aethiops, COS-7 cell): Cyclic GMP kinase I phosphorylated CRP2 at Ser-104, because the mutation to Ala completely prevented the in vivo phosphorylation.